# hsa-miR-6074

Organism: Homo sapiens
Source: miRTarBase
Content: experimentally tested microRNA to target interactions; genes are those of the organism named

Weak evidence from HITS-CLIP, PMID 19536157 (4):
ATP9A TXNL1 TRAT1 ROBO4

Weak evidence from HITS-CLIP, PMID 21572407 (4):
KCNK1, UNK, VENTX, XKR6

Weak evidence from HITS-CLIP, PMID 23313552 (2):
- CHEK1 (checkpoint kinase 1)
- SMNDC1 (survival motor neuron domain containing 1)

Weak evidence from HITS-CLIP, PMID 23824327 (6):
- ADCYAP1R1 (ADCYAP receptor type I)
- FCF1 (FCF1 rRNA-processing protein)
- HOMER1 (homer scaffold protein 1)
- IKZF5 (IKAROS family zinc finger 5)
- PRKCB (protein kinase C beta)
- TYW3 (tRNA-yW synthesizing protein 3 homolog)

Weak evidence from PAR-CLIP, PMID 20371350 (6):
COMMD2, FCHSD2, LINC00598, UBXN2B, ZBTB33, ZNF28

Weak evidence from PAR-CLIP, PMID 21572407 (17):
RGPD4, TBCEL, NDUFB5, EXT1, TENT4A, SLC67A2, PRICKLE2, PDZD8, NUMB, CD2AP, MASTL, ZBTB44, TNPO1, SS18, FGF2, GNL3, PAFAH1B2

Weak evidence from PAR-CLIP, PMID 22012620 (7):
ZNF223, PALS1, RBFOX2, EXO5, G6PC1, SLC16A1, MRPS10

Weak evidence from PAR-CLIP, PMID 22100165 (2):
BDP1 CADM2

Weak evidence from PAR-CLIP, PMID 23446348 (16):
TSPAN2, SERTM1, AGO2, VCAM1, ADCYAP1, PHIP, PTCH2, TRPM6, RPL23A, DYNLT1, YAF2, SLC38A1, C3orf38, ZSWIM6, PMAIP1, ARHGEF33

Weak evidence from PAR-CLIP, PMID 23592263 (12):
- ARL5B (ARF like GTPase 5B)
- CACNA2D3 (calcium voltage-gated channel auxiliary subunit alpha2delta 3)
- DDX6 (DEAD-box helicase 6)
- EDN1 (endothelin 1)
- IL6ST (interleukin 6 cytokine family signal transducer)
- MDM2 (MDM2 proto-oncogene)
- OLIG3 (oligodendrocyte transcription factor 3)
- PDIA6 (protein disulfide isomerase family A member 6)
- PPP1R15B (protein phosphatase 1 regulatory subunit 15B)
- PTEN (phosphatase and tensin homolog)
- STMN1 (stathmin 1)
- TET3 (tet methylcytosine dioxygenase 3)

Weak evidence from PAR-CLIP, PMID 24398324 (4):
- CHEK2 (checkpoint kinase 2)
- SNRPB2 (small nuclear ribonucleoprotein polypeptide B2)
- ZBTB34 (zinc finger and BTB domain containing 34)
- ZNF703 (zinc finger protein 703)

Weak evidence from PAR-CLIP, PMID 26701625 (3):
- CDKN1A (cyclin dependent kinase inhibitor 1A)
- CREBRF (CREB3 regulatory factor)
- HSPA8 (heat shock protein family A (Hsp70) member 8)

Weak evidence from PAR-CLIP, PMID 27292025 (1):
- MRPL50 (mitochondrial ribosomal protein L50)
